Pathway figure: Conformational regulation of Escherichia coli DNA polymerase V by RecA and ATP
Paper: Conformational regulation of Escherichia coli DNA polymerase V by RecA and ATP. Malgorzata M. Jaszczur, et al. PLoS Genet. 2019 Feb;15(2):e1007956. PMC6375631, F10
Candidate Homo sapiens genes, from OCR of the figure and alias matching: FUS, RAD51

Caption: The first step in pol V Mut regulatory pathway requires transfer of a molecule of RecA from the 3'-tip of a RecA* nucleoprotein filament to pol V (UmuD'2C) to form pol V Mut (UmuD'2C-RecA). Pol V Mut exists in 3 conformational states determined by the orientation of RecA on pol V. When first assembled pol V Mut (UmuD'2C-RecA) is catalytically inactive (State 1) and cannot bind to p/t DNA. A subsequent addition of ATP (or ATPγS) activates pol V Mut = UmuD'2C-RecA-ATP (State 2) due to ATP induced reorientation of RecA relative to UmuC, termed “ATP induced RecA switch”. Once activated, pol V Mut can bind to p/t DNA and synthesize DNA, including TLS (X denotes a DNA template lesion). Pol V Mut can either statically deactivate in the absence of DNA synthesis (State 3) with a rate of about 0.02/min at 37°C or deactivate dynamically (State 3) in the presence of DNA synthesis (0.023/min at 37°C). Deactivated pol V Mut can be activated (i.e., reactivated) via transfer of a “new” molecule of RecA from the 3'-tip of a RecA* nucleoprotein filament, in which the new RecA replaces the old RecA [], followed by binding of ATP/ATPγS. Deactivated pol V Mut cannot be reactivated by binding to ATP or ATPγS. Both deactivation processes occur more rapidly at 37°C compared to at 30°C. Deactivation is inhibited in the presence of bound ATP and accelerated in the presence of bound p/t DNA – see text.
